3-hydroxybenzeneacetic acid
Homo sapiens, Comparative Toxicogenomics Database, MeSH C008069

3-hydroxybenzeneacetic acid results in decreased expression of mRNA:
- MIR122 (PMID 24165878)

3-hydroxybenzeneacetic acid results in decreased expression of protein:
- PTGS2 (PMID 16177193)
